Ortholog: diguanylate cyclase
KEGG ortholog K20958
Symbol: cdgL
EC: 2.7.7.65

## Pathways
- Biofilm formation - Vibrio cholerae (map05111)

## Functional classification
- Enzymes > 2. Transferases > 2.7  Transferring phosphorus-containing groups > 2.7.7  Nucleotidyltransferases > 2.7.7.65  diguanylate cyclase

## Cross-references
- COG: COG2199 COG3322
- GO: 0052621

## References
- Liu X et al. Identification and characterization of a phosphodiesterase that inversely regulates motility and biofilm formation in Vibrio cholerae. J Bacteriol 192:4541-52 (2010) doi:10.1128/JB.00209-10
